Text mining of the figure suggests these Homo sapiens genes: TP53, STAT3, SOCS3, ARG1, CCL2, CXCL1, CXCL8, CXCL5, CXCL2, CCL5, CXCL17, CD47, CXCR4, CXCL12, CCL26, CCL8, CCL7, CXCR2, TAM
Text mining of the figure suggests these Mus musculus genes: Stat3, Socs3, Arg1, Ccl2, Cxcl1, Cxcl5, Cxcl2, Ccl5, Cxcl17, Cd47, Cxcr4, Cxcl12, Ccl26, Ccl8, Ccl7, Ccl9, Csf1, Cxcr2

Caption: The genetic and environmental conditions that trigger inflammatory signaling cascades, such cyclooxygenase-2 (COX-2), NF-κB and STAT3, to induce secretome production and influence tumor-associated myeloid cells within the TME. Genetic KRASG12D and TP53 mutation regulated CXCR2, CCR5 ligands secretion through NF-κB and STAT3 pathway to promote MDSCs accumulation and immunosuppression. Environmental collagen-DDR1 regulated CXCL5 through NF-κB pathway to induced NETs formation. Hypoxia mediated HIF regulated CXCR2, CXCR4 and CCR5 ligands production, which induced MDSCs recruitment and Tregs generation. In additiob, HIF-regulated ROS and RNS as well as “don’t eat me “signals, which directly inhibited pro-inflammatory response. Hypoxia-mediated adenosine not only directly regulated M2 TAM and Tc cells by binding its receptor A2A/A2B, but also regulated cancer cells-mediated VEGF, LI-6, IL-10 and TGF-β secretion to promote DMSCs recruitment.
Paper: Inflammation and Myeloid Cells in Cancer Progression and Metastasis. Jenying Deng, et al. Front Cell Dev Biol. 2021;9:759691. PMC8814460, F2
Pathway figure: Inflammation and Myeloid Cells in Cancer Progression and Metastasis
